MNXR191789: 3-oxo-behenoyl-[acp] synthase

Reaction: malonyl-CoA (MNXM1106093) + H(+) (MNXM1) + O-(S-eicosanoylpantetheine-4'-phosphoryl)-L-serine residue (MNXM8318) = CO2 (MNXM13) + O-(S-3-oxodocosanoylpantetheine-4'-phosphoryl)-L-serine residue (MNXM6836) + CoA (MNXM727276)
Mass and charge balanced.
Compounds:
- malonyl-CoA (MNXM1106093; chebi:57384), C24H33N7O19P3S, charge -5, SMILES CC(C)(COP(=O)([O-])OP(=O)([O-])OC[C@H]1O[C@@H](N2C=NC3=C2N=CN=C3N)[C@H](O)[C@@H]1OP(=O)([O-])[O-])[C@@H](O)C(=O)NCCC(=O)NCCSC(=O)CC(=O)[O-]
- H(+) (MNXM1; mnx:PROTON), H, charge 1, SMILES [H+]
- O-(S-eicosanoylpantetheine-4'-phosphoryl)-L-serine residue (MNXM8318; chebi:87848), C34H63N3O9PS*2, charge -1, SMILES [*]N[C@@H](COP(=O)([O-])OCC(C)(C)[C@@H](O)C(=O)NCCC(=O)NCCSC(=O)CCCCCCCCCCCCCCCCCCC)C([*])=O
- CO2 (MNXM13; chebi:16526), CO2, charge 0, SMILES O=C=O
- O-(S-3-oxodocosanoylpantetheine-4'-phosphoryl)-L-serine residue (MNXM6836; chebi:87849), C36H65N3O10PS*2, charge -1, SMILES [*]N[C@@H](COP(=O)([O-])OCC(C)(C)[C@@H](O)C(=O)NCCC(=O)NCCSC(=O)CC(=O)CCCCCCCCCCCCCCCCCCC)C([*])=O
- CoA (MNXM727276; chebi:57287), C21H32N7O16P3S, charge -4, SMILES CC(C)(COP(=O)([O-])OP(=O)([O-])OC[C@H]1O[C@@H](N2C=NC3=C2N=CN=C3N)[C@H](O)[C@@H]1OP(=O)([O-])[O-])[C@@H](O)C(=O)NCCC(=O)NCCS
EC numbers: 2.3.1.-

The same reaction in each source database:
- ModelSEED rxn26658 (3-oxo-behenoyl-[acp] synthase; RXN1G-445.c): H+ + Malonyl-CoA + Arachidoyl-ACPs = CoA + CO2 + 3-oxo-behenoyl-ACPs
